Disease: Congenital disorders of glycosylation type II
KEGG disease H00119
Category: Inherited metabolic disorder

Congenital disorders of glycosylation (CDG) are a group of disorders caused by defects in various genes for N-glycan biosynthesis. CDG-II is defined by mutations in genes encoding enzymes in the processing of N-glycans on the glycosylated proteins either late in the endoplasmic reticulum or the Golgi compartments. Multiple subtypes have been identified although the numbers and forms of affected individuals with CDG-I are still much more. In contrast to type I, the type II patients show a more severe psychomotor retardation, no peripheral neuropathy and a cerebellar hypoplasia. According to the serum transferrin glycoform, a portion of CDG-II can be diagnosed. Distinct from CDG-I, the serum trisialo- and asialotransferrin are increased in CDG-II.

## Genes
  (CDG2A) MGAT2 (alpha-1,6-mannosyl-glycoprotein 2-beta-N-acetylglucosaminyltransferase)
  (CDG2B) MOGS (mannosyl-oligosaccharide glucosidase)
  (CDG2C) SLC35C1 (solute carrier family 35 member C1)
  (CDG2D) B4GALT1 (beta-1,4-galactosyltransferase 1)
  (CDG2E) COG7 (component of oligomeric golgi complex 7)
  (CDG2F) SLC35A1 (solute carrier family 35 member A1)
  (CDG2G) COG1 (component of oligomeric golgi complex 1)
  (CDG2H) COG8 (component of oligomeric golgi complex 8)
  (CDG2I) COG5 (component of oligomeric golgi complex 5)
  (CDG2J) COG4 (component of oligomeric golgi complex 4)
  (CDG2K) TMEM165 (transmembrane protein 165)
  (CDG2L) COG6 (component of oligomeric golgi complex 6)
  (CDG2M) SLC35A2 (solute carrier family 35 member A2)
  (CDG2N) SLC39A8 (solute carrier family 39 member 8)
  (CDG2O) CCDC115 (vacuolar ATPase assembly factor VMA22)
  (CDG2P) TMEM199 (vacuolar ATPase assembly factor VMA12)
  (CDG2Q) COG2 (component of oligomeric golgi complex 2)
  (CDG2R) ATP6AP2 (ATPase H+ transporting accessory protein 2)
  (IMD47/CDG2S) ATP6AP1 (ATPase H+ transporting accessory protein 1)
  (CDG2T) GALNT2 (polypeptide N-acetylgalactosaminyltransferase 2)
  (CDG2V) EDEM3 (ER degradation enhancing alpha-mannosidase like protein 3)
  (CDG2W) SLC37A4 (solute carrier family 37 member 4)
  (CDG2Y) GET4 (guided entry of tail-anchored proteins factor 4)
  (CDG2Z) CAMLG (calcium modulating ligand)
  (CDG2AA) STX5 (syntaxin 5)
  (CDG2BB) COG3 (component of oligomeric golgi complex 3)
  (CDG2CC) UGGT1 (UDP-glucose glycoprotein glucosyltransferase 1)

## Pathways
  N-Glycan biosynthesis (hsa00510)

## Networks
  N-Glycan biosynthesis (nt06015)
  Blood group carbohydrate antigen biosynthesis (nt06035)
  Lysosome (nt06551)

## Classification
  Human diseases in ICD-11 classification > 05 Endocrine, nutritional or metabolic diseases > Metabolic disorders > Inborn errors of metabolism > 5C54  Inborn errors of glycosylation or other specified protein modification
  Pathway-based classification of diseases > Glycan/glycoprotein metabolism > nt06015  N-Glycan biosynthesis
  Pathway-based classification of diseases > Glycan/glycoprotein metabolism > nt06035  Blood group carbohydrate antigen biosynthesis
  Pathway-based classification of diseases > Cellular processes > nt06551  Lysosome

## Cross-references
  ICD-11: 5C54.0
  MeSH: D018981
  OMIM: 212066 606056 266265 607091 603585 608779 611209 611182 613612 613489 614727 614576 300896 616721 616828 616829 617395 301045 300972 618885 619493 619525 620200 620201 620454 620546 621381

## References
  Jaeken J et al. Carbohydrate deficient glycoprotein syndrome type II: a deficiency in Golgi localised N-acetyl-glucosaminyltransferase II. Arch Dis Child 71:123-7 (1994) PMID:7944531
  Schachter H and Jaeken J. Carbohydrate-deficient glycoprotein syndrome type II. Biochim Biophys Acta 1455:179-92 (1999) doi:10.1016/S0925-4439(99)00054-X
  Jaeken J and Matthijs G. Congenital disorders of glycosylation. Annu Rev Genomics Hum Genet 2:129-51 (2001) doi:10.1146/annurev.genom.2.1.129
  Cormier-Daire V et al. Congenital disorders of glycosylation IIa cause growth retardation, mental retardation, and facial dysmorphism. J Med Genet 37:875-7 (2000) PMID:11228641 [CDG2A]
  De Praeter CM et al. A novel disorder caused by defective biosynthesis of N-linked oligosaccharides due to glucosidase I deficiency. Am J Hum Genet 66:1744-56 (2000) PMID:10788335 [CDG2B]
  Lubke T et al. Complementation cloning identifies CDG-IIc, a new type of congenital disorders of glycosylation, as a GDP-fucose transporter deficiency. Nat Genet 28:73-6 (2001) PMID:11326280 [CDG2C]
  Hansske B et al. Deficiency of UDP-galactose:N-acetylglucosamine beta-1,4-galactosyltransferase I causes the congenital disorder of glycosylation type IId. J Clin Invest 109:725-33 (2002) PMID:11901181 [CDG2D]
  Morava E et al. A common mutation in the COG7 gene with a consistent phenotype including microcephaly, adducted thumbs, growth retardation, VSD and episodes of hyperthermia. Eur J Hum Genet 15:638-45 (2007) PMID:17356545 [CDG2E]
  Martinez-Duncker I et al. Genetic complementation reveals a novel human congenital disorder of glycosylation of type II, due to inactivation of the Golgi CMP-sialic acid transporter. Blood 105:2671-6 (2005) PMID:15576474 [CDG2F]
  Foulquier F et al. Conserved oligomeric Golgi complex subunit 1 deficiency reveals a previously uncharacterized congenital disorder of glycosylation type II. Proc Natl Acad Sci U S A 103:3764-9 (2006) PMID:16537452 [CDG2G]
  Foulquier F et al. A new inborn error of glycosylation due to a Cog8 deficiency reveals a critical role for the Cog1-Cog8 interaction in COG complex formation. Hum Mol Genet 16:717-30 (2007) PMID:17220172 [CDG2H]
  Paesold-Burda P et al. Deficiency in COG5 causes a moderate form of congenital disorders of glycosylation. Hum Mol Genet 18:4350-6 (2009) PMID:19690088 [CDG2I]
  Reynders E et al. Golgi function and dysfunction in the first COG4-deficient CDG type II patient. Hum Mol Genet 18:3244-56 (2009) PMID:19494034 [CDG2J]
  Foulquier F et al. TMEM165 deficiency causes a congenital disorder of glycosylation. Am J Hum Genet 91:15-26 (2012) PMID:22683087 [CDG2K]
  Huybrechts S et al. Deficiency of Subunit 6 of the Conserved Oligomeric Golgi Complex (COG6-CDG): Second Patient, Different Phenotype. JIMD Rep 4:103-8 (2012) PMID:23430903 [CDG2L]
  Ng BG et al. Mosaicism of the UDP-galactose transporter SLC35A2 causes a congenital disorder of glycosylation. Am J Hum Genet 92:632-6 (2013) PMID:23561849 [CDG2M]
  Park JH et al. SLC39A8 Deficiency: A Disorder of Manganese Transport and Glycosylation. Am J Hum Genet 97:894-903 (2015) PMID:26637979 [CDG2N]
  Jansen JC et al. CCDC115 Deficiency Causes a Disorder of Golgi Homeostasis with Abnormal Protein Glycosylation. Am J Hum Genet 98:310-21 (2016) PMID:26833332 [CDG2O]
  Jansen JC et al. TMEM199 Deficiency Is a Disorder of Golgi Homeostasis Characterized by Elevated Aminotransferases, Alkaline Phosphatase, and Cholesterol and Abnormal Glycosylation. Am J Hum Genet 98:322-30 (2016) PMID:26833330 [CDG2P]
  Kodera H et al. Mutations in COG2 encoding a subunit of the conserved oligomeric golgi complex cause a congenital disorder of glycosylation. Clin Genet 87:455-60 (2015) PMID:24784932 [CDG2Q]
  Rujano MA et al. Mutations in the X-linked ATP6AP2 cause a glycosylation disorder with autophagic defects. J Exp Med 214:3707-3729 (2017) PMID:29127204 [CDG2R]
  Jansen EJ et al. ATP6AP1 deficiency causes an immunodeficiency with hepatopathy, cognitive impairment and abnormal protein glycosylation. Nat Commun 7:11600 (2016) PMID:27231034 [IMD47/CDG2S]
  Khetarpal SA et al. Loss of Function of GALNT2 Lowers High-Density Lipoproteins in Humans, Nonhuman Primates, and Rodents. Cell Metab 24:234-45 (2016) PMID:27508872 [CDG2T]
  Polla DL et al. Bi-allelic variants in the ER quality-control mannosidase gene EDEM3 cause a congenital disorder of glycosylation. Am J Hum Genet 108:1342-1349 (2021) PMID:34143952 [CDG2V]
  Marquardt T et al. SLC37A4-CDG: Mislocalization of the glucose-6-phosphate transporter to the Golgi causes a new congenital disorder of glycosylation. Mol Genet Metab Rep 25:100636 (2020) PMID:32884905 [CDG2W]
  Tambe MA et al. Mutations in GET4 disrupt the transmembrane domain recognition complex pathway. J Inherit Metab Dis 43:1037-1045 (2020) PMID:32395830 [CDG2Y]
  Wilson MP et al. CAMLG-CDG: a novel congenital disorder of glycosylation linked to defective membrane trafficking. Hum Mol Genet 31:2571-2581 (2022) PMID:35262690 [CDG2Z]
  Linders PTA et al. Congenital disorder of glycosylation caused by starting site-specific variant in syntaxin-5. Nat Commun 12:6227 (2021) PMID:34711829 [CDG2AA]
  Duan R et al. Biallelic missense variants in COG3 cause a congenital disorder of glycosylation with impairment of retrograde vesicular trafficking. J Inherit Metab Dis 46:1195-1205 (2023) PMID:37711075 [CDG2BB]
  Dardas Z et al. Bi-allelic UGGT1 variants cause a congenital disorder of glycosylation. Am J Hum Genet 112:1139-1157 (2025) PMID:40267907 [CDG2CC]
